Magnesium silicate (JP18/NF)
KEGG drug D04839
Also called: Florisil

Efficacy
* Antacid, Pharmaceutic aid (tablet excipient)

Class
* Gastrointestinal agent
* DG01975  Agents for peptic ulcer
* DG01954  Antacid
* DG01979  Magnesium containing preparation

Classification
* Anatomical Therapeutic Chemical (ATC) classification > A ALIMENTARY TRACT AND METABOLISM > A02 DRUGS FOR ACID RELATED DISORDERS > A02A ANTACIDS > A02AA Magnesium compounds > A02AA05 Magnesium silicate
* Risk category of Japanese OTC drugs > Third-class OTC drugs > Inorganic and organic chemicals > Magnesium silicate
* Drug groups > Gastrointestinal agent > DG01975  Agents for peptic ulcer > DG01954  Antacid > DG01996  Magnesium silicate
* Drug groups > Gastrointestinal agent > DG01979  Magnesium containing preparation > DG01996  Magnesium silicate
* Drugs listed in the Japanese Pharmacopoeia > Chemicals

Comment
* ATC code: A02AA05
* Chemical structure group: DG01996

Cross-references
* CAS: 1343-88-0
* PubChem: 47206623
* NIKKAJI: J1.405.407C
